MNXR112319: R08825

Reaction: betalamic acid (MNXM732452) + L-tyrosine (MNXM76) = Portulacaxanthin II (MNXM739078) + H2O (WATER)
Mass and charge balanced.

The same reaction in each source database:
- KEGG R08825: L-Tyrosine + Betalamic acid <=> Portulacaxanthin II + H2O
- MetaCyc RXN-8487: L-tyrosine + betalamate => H+ + portulacaxanthin II + H2O
- ModelSEED rxn15808 (R08825): L-Tyrosine + Betalamic acid = H2O + Portulacaxanthin II
